MNXR117159: (R)-3-hydroxydecanoyl-CoA synthase

Reaction: CoA (MNXM727276) + O-(S-3R-hydroxydecanoylpantetheine-4'-phosphoryl)-L-serine residue (MNXM728729) = a soluble [acyl-carrier protein] (MNXM740695) + (3R)-3-hydroxydecanoyl-CoA (MNXM9497)
Mass and charge balanced.
Compounds:
- CoA (MNXM727276; chebi:57287), C21H32N7O16P3S, charge -4, SMILES CC(C)(COP(=O)([O-])OP(=O)([O-])OC[C@H]1O[C@@H](N2C=NC3=C2N=CN=C3N)[C@H](O)[C@@H]1OP(=O)([O-])[O-])[C@@H](O)C(=O)NCCC(=O)NCCS
- O-(S-3R-hydroxydecanoylpantetheine-4'-phosphoryl)-L-serine residue (MNXM728729; chebi:78466), C24H43N3O10PS*2, charge -1, SMILES [*]N[C@@H](COP(=O)([O-])OCC(C)(C)[C@@H](O)C(=O)NCCC(=O)NCCSC(=O)C[C@H](O)CCCCCCC)C([*])=O
- a soluble [acyl-carrier protein] (MNXM740695; metacycM:ACP), C14H25N3O8PS*2, charge -1, SMILES [*]N[C@@H](COP(=O)([O-])OCC(C)(C)[C@@H](O)C(=O)NCCC(=O)NCCS)C([*])=O
- (3R)-3-hydroxydecanoyl-CoA (MNXM9497; chebi:74272), C31H50N7O18P3S, charge -4, SMILES CCCCCCC[C@@H](O)CC(=O)SCCNC(=O)CCNC(=O)[C@H](O)C(C)(C)COP(=O)([O-])OP(=O)([O-])OC[C@H]1O[C@@H](N2C=NC3=C2N=CN=C3N)[C@H](O)[C@@H]1OP(=O)([O-])[O-]
EC numbers: 2.4.1

The same reaction in each source database:
- MetaCyc RXN-11797 ((R)-3-hydroxydecanoyl-CoA synthase): a (3R)-3-hydroxydecanoyl-[acp] + coenzyme A => (3R)-hydroxydecanoyl-CoA + a soluble [acyl-carrier protein]
